MNXR201435: reaction in the MetaNetX namespace

Reaction: decanoyl-CoA (MNXM1092836) + 3-oxosphinganine (MNXM559) = N-decanoyl-3-oxosphinganine (MNXM1376737) + H(+) (MNXM1) + CoA (MNXM727276)
Mass and charge balanced.
Compounds:
- decanoyl-CoA (MNXM1092836; chebi:61430), C31H50N7O17P3S, charge -4, SMILES CCCCCCCCCC(=O)SCCNC(=O)CCNC(=O)[C@H](O)C(C)(C)COP(=O)([O-])OP(=O)([O-])OC[C@H]1O[C@@H](N2C=NC3=C2N=CN=C3N)[C@H](O)[C@@H]1OP(=O)([O-])[O-]
- 3-oxosphinganine (MNXM559; chebi:58299), C18H38NO2, charge 1, SMILES CCCCCCCCCCCCCCCC(=O)[C@@H]([NH3+])CO
- N-decanoyl-3-oxosphinganine (MNXM1376737; chebi:189538), C28H55NO3, charge 0, SMILES CCCCCCCCCCCCCCCC(=O)[C@H](CO)NC(=O)CCCCCCCCC
- H(+) (MNXM1; mnx:PROTON), H, charge 1, SMILES [H+]
- CoA (MNXM727276; chebi:57287), C21H32N7O16P3S, charge -4, SMILES CC(C)(COP(=O)([O-])OP(=O)([O-])OC[C@H]1O[C@@H](N2C=NC3=C2N=CN=C3N)[C@H](O)[C@@H]1OP(=O)([O-])[O-])[C@@H](O)C(=O)NCCC(=O)NCCS

The same reaction in each source database:
- Rhea 70371: 3-oxosphinganine + decanoyl-CoA = N-decanoyl-3-oxosphinganine + CoA + H(+)
